Caption: A simplified diagram of enzymes and major products in the synthesis of chlorogenic acid in plants. The product names appear between the arrows. Enzymes involved in this pathway are: PAL, phenylalanine ammonia lyase; C4H, cinnamate 4-hydroxylase; 4CL, 4-hydroxycinnamoyl-CoA ligase; HCT, hydroxycinnamoyl-CoA shikimate/quinate hydroxycinnamoyl transferase; HQT, hydroxycinnamoyl CoA quinate hydroxycinnamoyl transferase; C3'H, p-coumaroyl ester 3'-hydroxylase.
Paper: The isolation and mapping of a novel hydroxycinnamoyltransferase in the globe artichoke chlorogenic acid pathway. Cinzia Comino, et al. BMC Plant Biol. 2009;9:30-30. PMC2664813, F1
Pathway figure: A simplified diagram of enzymes and major products in the synthesis of chlorogenic acid in plants
